Zonulin as a potential putative biomarker of risk for shared Type 1 Diabetes and Celiac disease Autoimmunity
Zonulin as a potential putative biomarker of risk for shared Type 1 Diabetes and Celiac disease Autoimmunity. Lauren K. Wood Heickman, et al. Diabetes Metab Res Rev. ;36(5):e3309-e3309. PMC7340576, F2

Representation of the mechanism of action of zonulin. A. During the resting state, both homophilic and heterophilic protein-protein interactions keep the tight junction (TJ) proteins in a closed and competent state, as depicted in the freeze fracture electron microscopy photograph. B. Following zonulin pathway activation: Zonulin transactivates epidermal growth factor receptor (EGFR) through protease activated receptor 2 (PAR2) (1). The protein then activates phospholipase C (2) that hydrolyzes phosphatidyl inositol (PPI) (3) to release inositol 1,4,5-tris phosphate (IP-3) and diacylglycerol (DAG) (4). Protein kinase C alpha (PKC-α) is then activated (5), either directly (via DAG) (4) or through the release of intracellular Ca+ (via IP-3) (4a). Membrane-associated, activated PKC-α (6) catalyzes the phosphorylation of target protein(s), including zona occludens protein 1 (ZO-1) and myosin 1C, as well as the polymerization of soluble G-actin in F-actin (7). The combination of TJ protein phosphorylation and actin polymerization causes the rearrangement of the filaments of actin and leads to the subsequent displacement of proteins (including ZO-1) from the junctional complex (8). As a result, the intestinal TJ becomes looser (see freeze fracture electron microscopy). Once the zonulin signaling is over, the TJ again closes and resumes baseline steady state. Figure reprinted from Clinical Gastroenterology and Hepatology, Vol 10, Fasano A, Intestinal Permeability and Its Regulation by Zonulin: Diagnostic and Therapeutic Implications, Page 7, Copyright (2012), with permission from Elsevier.
